Na/Ca Exchange in Models for Pancreatic Beta-Cells (CellML model)

Publication: PMID 10388739

This is the original unchecked version of the model imported from the previous CellML model repository, 24-Jan-2006.
Pancreatic beta-cells have been the subject of both experimental and theoretical studies for several decades. One reason for this interest has been the essential role beta-cells play in glucose homeostasis - they are the only source of insulin that most cells require in order to take up and metabolise glucose, and impairment of beta-cell function contributes to diabetes. A major focus of theoretical work has been beta-cell dynamics, especially in the form of bursting electrical activity. The bursts consist of active phases of Ca2+-carrying action potentials alternating with silent phases of repolarisation and are accompanied by oscillations in cytosolic Ca2+, which drive pulses of insulin secretion. Hence [Ca2+]i regulation is of great importance due to its role as a secondary messenger in the stimulus-secretion coupling. Several transport mechanisms at the level of the plasma membrane are involved in this regulation, including L-type Ca2+ channels, Ca2+-ATPases and the Na+/Ca2+ exchange. This antiporter couples the energy released by the influx of Na+ ions down their electrochemical to the efflux of Ca2+ from the cytosol. In pancreatic beta-cells the physiological role of the Na+/Ca2+ remains unclear, but data suggest that it can regulate the burst duration.
In their 1999 study, David Gall and Isabella Susa use mathematical modelling to explore the impact of the activity of this transporter, both on the [Ca2+]i regulation and on the periodic bursting electrical activity. Specifically they tested the hypothesis that the Na+/Ca2+ exchange is able to modulate the plateau fraction, and hence the amount of insulin secreted. Gall and Susa tested this hypothesis by including INa/Ca in three single cell models differing in the identity of the slow variable controlling the bursting electrical activity (see below). In addition, they examined a possible link between Na+/Ca2+ exchange activity and glucose metabolism, finding that Na+/Ca2+ exchange can provide a physiological mechanism to increase the plateau fraction as the glucose concentration is raised. The mathematical models have been translated into CellML descriptions which can be downloaded in various formats as described in .
The complete original paper reference is cited below:
Effect of Na/Ca Exchange on Plateau Fraction and [Ca2+]i in Models for Bursting in Pancreatic Beta-Cells, David Gall and Isabella Susa, 1999, Biophysical Journal , 77, 45-53. (Full text and PDF versions of the article are available for Journal Members on the Biophysical Journal website.) PubMed ID: 10388739

Component membrane
  values: Cm = 5310 femtoF
  d(V)/dtime = (-(i_K + i_Ca + i_K_Ca + i_Na_Ca)) / Cm
Component rapidly_activating_K_current
  values: V_K = -75 millivolt, g_K = 2500 picoS
  i_K = g_K * n * (V - V_K)
Component rapidly_activating_K_current_n_gate
  values: lamda = 1.6, V_n = -15 millivolt, S_n = 5.6 millivolt, a = 65 millivolt, b = 20 millivolt, c = 6 millisecond, V_ = -75 millivolt
  d(n)/dtime = lamda * (n_infinity - n) / tau_n
  n_infinity = 1 / (1 + exp((V_n - V) / S_n))
  tau_n = c / (exp((V - V_) / a) + exp((V_ - V) / b))
Component calcium_current
  values: V_Ca = 110 millivolt, g_Ca = 1400 picoS
  i_Ca = g_Ca * m_infinity * h * (V - V_Ca)
Component calcium_current_m_gate
  values: V_m = 4 millivolt, S_m = 14 millivolt
  m_infinity = 1 / (1 + exp((V_m - V) / S_m))
Component calcium_current_h_gate
  values: V_h = -10 millivolt, S_h = -10 millivolt
  h = 1 / (1 + exp((V_h - V) / S_h))
Component calcium_activated_K_current
  values: g_K_Ca = 30000 picoS, K_d = 100 micromolar
  i_K_Ca = g_K_Ca * Ca_i / ((K_d + Ca_i) * (V - V_K))
Component Na_Ca_exchanger_current
  values: g_Na_Ca = 234 picoS, K_1_2 = 1.5 micromolar, RT_F = 26.54 millivolt, nH = 5
  i_Na_Ca = g_Na_Ca * Ca_i^nH / ((K_1_2^nH + Ca_i^nH) * (V - V_Na_Ca))
  V_Na_Ca = RT_F * 3 * ln(Na_o / Na_i - ln(Ca_o / Ca_i))
Component ionic_concentrations
  values: Ca_o = 2600 micromolar, Na_i = 10 millimolar, Na_o = 140 millimolar, f = 0.001, k_Ca = 0.03 per millisecond, alpha = 4.5055e-06 mole per microlitre coulomb
  d(Ca_i)/dtime = f * ((-alpha) * (i_Ca - 2 * i_Na_Ca) - k_Ca * Ca_i)